Caption: Alcohol, ER stress, and the IRE1 pathway of the UPR. This figure illustrates the results of our experiments in alcohol fed animals showing ER stress from ethanol and its metabolites, acetaldehyde, and fatty acid ethanol ester (FAEE), by inducing an oxidative state in the ER mediating misfolding and unfolding of proteins and oxidation of lipids. The ER stress leads to upregulation of the IRE1 pathway leading to splicing of XBP1 mRNA resulting in the translation of the transcription factor XBP1-S which is transported to the nucleus where it upregulates the expression of chaperones, oxido-reductases/foldases such as PDI, ERAD proteins, and lipid synthetic enzymes through DNA binding elements, ER stress element (ERSE) and the UPR element (UPRE). The activation of this pathway leads to adaptation of the pancreas to the stress of ethanol abuse and prevents pancreatic injury and disease.
Paper: Environmental and Genetic Stressors and the Unfolded Protein Response in Exocrine Pancreatic Function – A Hypothesis. Stephen J. Pandol, et al. Front Physiol. 2011;2:8. PMC3070477, F3
Pathway figure: Alcohol, ER stress, and the IRE1 pathway of the UPR
